AKAP5
Organism: Homo sapiens
Identifier: P24588
Protein name: A-kinase anchor protein 5

Regulation collected from pathway and interaction resources:
- PRKCA (Protein kinase C alpha type) acts on AKAP5 [CA1, Cui2007, DIP, HINT, HPRD, PhosphoPoint, Wang; PMID 12359152, 8599116, 11557526]
- CALM1 (Calmodulin-1) inhibits AKAP5 [CA1, Cui2007, HINT, HPRD, Wang; PMID 9202019, 29162807]
- CALM2 (Calmodulin-2) inhibits AKAP5 [CA1, Cui2007, Wang; PMID 9202019]
- CALM3 (Calmodulin-3) inhibits AKAP5 [CA1, Cui2007, Wang; PMID 9202019]
- RET (Proto-oncogene tyrosine-protein kinase receptor Ret) acts on AKAP5 [HPRD, PhosphoPoint; PMID 11886862]
- ZDHHC2 (Palmitoyltransferase ZDHHC2) activates AKAP5 [SIGNOR; PMID 25589740]
- Signalling regulators without a cited paper, each acts on AKAP5: CAMK2A [PhosphoSite]
- Palmitoylation at Cys36 by ZDHHC2 [SIGNOR; PMID 25589740]
- Phosphorylation at Thr87 by CAMK2A [PhosphoSite]
- Phosphorylation at Ser92 by CAMK2A [PhosphoSite]
- Palmitoylation at Cys129 by ZDHHC2 [SIGNOR; PMID 25589740]
- Binding partners, no direction known: ADRB2 [HPRD, InnateDB; PMID 10753752]; DLG4 [CA1, Cui2007, HPRD, Wang; PMID 10939335]; IQGAP1 [HPRD, InnateDB; PMID 12938160]; KCNJ2 [HPRD, SPIKE; PMID 11287423, 17145710]; PPP3CA [HINT, HPRD, HuRI, IntAct, Lit-BM-17, Wang; PMID 22343722, 9765270, 7528941]; PRKAR2A [DIP, HINT, HPRD, IntAct, SPIKE; PMID 1860836, 22343722, 16642035, 26496610, 31182485, 11557526, 12672969]; PRKAR2B [BioGRID, HINT, HPRD, HuRI, IntAct; PMID 8509414, 11557526, 33961781, 32296183]

Intercellular roles and location: intracellular